Ligand: RALF1
Organism: Arabidopsis thaliana
Protein name: Protein RALF-like 1

Receptors in cell-cell communication lists:
ANX1 (Receptor-like protein kinase ANXUR1): listed by PlantPhoneDB; from STRING
ANX2 (Receptor-like protein kinase ANXUR2): listed by PlantPhoneDB; from STRING
FER (Receptor-like protein kinase FERONIA): listed by PlantPhoneDB; from STRING; from IntAct; from BIOGRID; from literature
HERK1 (Receptor-like protein kinase HERK 1): listed by PlantPhoneDB; from STRING
HERK2: listed by PlantPhoneDB; from STRING
LLG1 (GPI-anchored protein LLG1): listed by PlantPhoneDB; from STRING
LLG2 (GPI-anchored protein LLG2): listed by PlantPhoneDB; from STRING
LLG3 (GPI-anchored protein LLG3): listed by PlantPhoneDB; from STRING
LRE (GPI-anchored protein LORELEI): listed by PlantPhoneDB; from STRING
RIPK (Serine/threonine-protein kinase RIPK): listed by PlantPhoneDB; from STRING
THE1 (Receptor-like protein kinase THESEUS 1): listed by PlantPhoneDB; from STRING